MRPL22 (mitochondrial ribosomal protein L22)
Signalling relations curated in SPIKE. Organism: Homo sapiens.

- Interacts with: DRAP1 (IP) [PMID 16713569]